Organism: Armillaria gallica
EC: 1.1.1.-
Specific function: Short-chain dehydrogenase/reductase, part of the gene cluster that mediates the biosynthesis of melleolides, a range of antifungal and phytotoxic polyketide derivatives composed of an orsellinic acid (OA) moiety esterified to various sesquiterpene alcohols (Probable). The first step in melleolides biosynthesis is performed by the delta(6)-protoilludene synthase PRO1 which catalyzes the cyclization of farnesyl diphosphate to protoilludene (PubMed:21148562). The orsellinic acid synthase armB produces OA by condensing acetyl-CoA with 3 malonyl-CoA units in a three-round chain elongation reaction folowed by a C2-C7 ring closure (By similarity). ArmB further catalyzes the trans-esterification of OA to the various sesquiterpene alcohols resulting from the hydroxylation of protoilludene (By similarity). The melleolides cluster also includes 5 cytochrome P450 monooxygenases, 4 NAD(+)-dependent oxidoreductases, one flavin-dependent oxidoreductase, and one O-methyltransferase (By similarity). The cytochrome P450 monooxygenases may be involved in protoilludene hydroxylation to elaborate melleolides with multiple alcohol groups, such as melleolide D, which carries alcohol functionalities at C-4, C-5, C-10, and C-13 (By similarity). The role of the NAD(+)-dependent enzymes remains unknown (By similarity). Numerous melleolides, including arnamial, show 5'-O-methylation of the aromatic moiety which may be catalyzed by the methyltransferase encoded in the cluster (By similarity). The flavin-dependent oxidoreductase might represent the dehydrogenase yielding the aldehyde in position 1 of arnamial and other melleolides (By similarity). Finally, several halogenase localized outside of the cluster, are able to catalyze the transfer of a single chlorine atom to the melleolide backbone, resulting in a 6'-chloromelleolide product (By similarity).
Domains: adh_short (PF00106)

Associated metabolites
Chlorine atom

Gene Ontology
Molecular function: oxidoreductase activity

References
PMID 29085064, PMID 21376582, PMID 23864890, PMID 26952552, PMID 27592257, PMID 29614282, PMID 31488037, PMID 21148562, PMID 25746621, PMID 30963893, PMID 31746694

Protein: Short-chain dehydrogenase/reductase ARMGADRAFT_1018437 (UniProt A0A2H3D905, HMDBP12731); also called Melleolides biosynthesis cluster protein ARMGADRAFT_1018437